A compound

## Properties
  Formula: C12H12N4. HCl
  Exact mass: 248.0829
  Mol weight: 248.7114

The compound described above: Chrysoidine
KEGG compound C19369

## Cross-references
  CAS: 532-82-1
  PubChem: 124490041
  ChEBI: 82424
